# Transferred to 3.6.4.1
EC 3.6.1.32
Class: Hydrolases > Acting on acid anhydrides > In phosphorus-containing anhydrides

Comment
* Transferred entry: myosin ATPase. Now EC 3.6.4.1, myosin ATPase

History
* EC 3.6.1.32 created 1984, deleted 2000
